Candidate Homo sapiens genes, from OCR of the figure and alias matching: IGF2, SOX2, KLF4, VTN

Caption: Generation of hiPSCs and culture for self-organizing cardiac organoids: Human somatic cells are reprogrammed to hiPSCs via OSKM factors. hiPSCs are maintained in a chemically defined medium utilizing key signaling pathways (FGF, PI3K/AKT, IGF, TGF-β) and a xeno-free extracellular matrix (e.g., Laminin, Vitronectin). Through self-organization, iPSCs differentiate into cardiac organoids, which are applicable for disease modeling, drug toxicity testing, and mechanistic studies
Paper: From chemically defined hiPSCs to self-organizing cardiac organoids: current strategies guided by developmental signaling. Hao Yang, et al. Stem Cell Res Ther. 2026;17(NA). PMC13182113, F1
Pathway figure: Generation of hiPSCs and culture for self-organizing cardiac organoids: Human somatic cells are reprogrammed to hiPSCs via OSKM factors
